8-hydroxyfuranocoumarin 8-O-methyltransferase
Rhea reaction RHEA:17901

Enzyme classification: EC 2.1.1.70, 8-hydroxyfuranocoumarin 8-O-methyltransferase
Equation: xanthotoxol + S-adenosyl-L-methionine = xanthotoxin + S-adenosyl-L-homocysteine + H(+)
Left side:
- xanthotoxol: CHEBI:15709; formula C11H6O4, charge 0; SMILES O=c1ccc2cc3ccoc3c(O)c2o1
- S-adenosyl-L-methionine [S-adenosyl-L-methionine zwitterion]: CHEBI:59789; formula C15H23N6O5S, charge 1; SMILES C[S+](CC[C@H]([NH3+])C(=O)[O-])C[C@H]1O[C@@H](n2cnc3c(N)ncnc32)[C@H](O)[C@@H]1O
Right side:
- xanthotoxin [methoxsalen]: CHEBI:18358; formula C12H8O4, charge 0; SMILES COc1c2occc2cc2ccc(=O)oc12
- S-adenosyl-L-homocysteine [S-adenosyl-L-homocysteine zwitterion]: CHEBI:57856; formula C14H20N6O5S, charge 0; SMILES Nc1ncnc2c1ncn2[C@@H]1O[C@H](CSCC[C@H]([NH3+])C(=O)[O-])[C@@H](O)[C@H]1O
- H(+) [hydron]: CHEBI:15378; formula H, charge 1; SMILES [H+]
Reaction SMILES (left to right): O=C1C=CC2=C(O1)/C(O)=C1/O/C=C\C1=C\2.C[S+](CC[C@H]([NH3+])C(=O)[O-])C[C@H]1O[C@@H](N2C=NC3=C2N=CN=C3N)[C@H](O)[C@@H]1O>>COC1=C2OC=CC2=CC2=C1OC(=O)C=C2.NC1=NC=NC2=C1N=CN2[C@@H]1O[C@H](CSCC[C@H]([NH3+])C(=O)[O-])[C@@H](O)[C@H]1O.[H+]
Status: approved, chemically balanced.
Cross-references: MetaCyc RXN-12092; KEGG R02982
Specific form of: an 8-hydroxyfurocoumarin + S-adenosyl-L-methionine = an 8-methoxyfurocoumarin + S-adenosyl-L-homocysteine + H(+) (RHEA:21244)

Enzymes curated in Swiss-Prot (1 proteins, 1 organisms):
- Kitagawia praeruptora (Peucedanum praeruptorum): COMT-S, Esculetin O-methyltransferase (A0A4P8DY91; physiological direction left-to-right; experimental; PMID:30934718)

Literature: PMID:156999, PMID:15009205, PMID:28084
